Reaction: Salicylate + UDPglucose <-> UDP + Glucosyl salicylate (SABIO-RK)

Capsella rubella: Hexosyltransferases (EC 2.4.1), CARUB_v10023202mg (R0HCD5). Source: Screening of recombinant glycosyltransferases reveals the broad acceptor specificity of stevia UGT-76G1 (PMID 27378621).
  - Salicylate + UDPglucose => Glucosyl salicylate + UDP
  - UDPglucose + Salicylate => UDP + Glucosyl salicylate